Pathway: phospholipid metabolism
Organism: Burkholderia pseudomallei (strain 1710b)

Class: Lipid metabolism

Member: Phosphate acyltransferase, gene plsX (BURPS1710b_2908), UniProt Q3JQ64, EC 2.3.1.274
  a fatty acyl-[ACP] + phosphate = an acyl phosphate + holo-[ACP] [RHEA:42292]
  Location: Cytoplasm
  Function: Catalyzes the reversible formation of acyl-phosphate (acyl-PO(4)) from acyl-[acyl-carrier-protein] (acyl-ACP). This enzyme utilizes acyl-ACP as fatty acyl donor, but not acyl-CoA.
  Evidence for the pathway: by sequence model
Member: Glycerol-3-phosphate acyltransferase, gene plsY (BURPS1710b_1070), UniProt Q3JVC1, EC 2.3.1.275
  an acyl phosphate + sn-glycerol 3-phosphate = a 1-acyl-sn-glycero-3-phosphate + phosphate [RHEA:34075]
  Location: Cell inner membrane; Multi-pass membrane protein
  Function: Catalyzes the transfer of an acyl group from acyl-phosphate (acyl-PO(4)) to glycerol-3-phosphate (G3P) to form lysophosphatidic acid (LPA). This enzyme utilizes acyl-phosphate as fatty acyl donor, but not acyl-CoA or acyl-ACP.
  Evidence for the pathway: by sequence model
